9,10-Anthracenedione, 2-(3-(acetyloxy)-1-(hydroxymethyl)propyl)-1,3,6,8-tetrahydroxy-, (-)- (cpd22592) in ModelSEED biochemistry

formula C20H17O9, charge -1, mass 402.0; SMILES CC(=O)OCCC(CO)=c1c(O)cc2c(O)c3c(c([O-])c2c1O)C(=O)CC(=O)C=3; InChIKey YTTIPWWTPYYBQU-UHFFFAOYSA-M

Synonyms: (3S)-4-hydroxy-3-[1,3,6,8-tetrahydroxy-9,10-dioxo-9,10-dihydroanthracen-2-yl]butyl acetate; versiconol acetate

MetaCyc CPD-10172

Formed in:
- NADPH + H+ + 3-(2-(acetyloxy)ethyl)-2,3-dihydro-2,4,6,8-tetrahydroxyanthra(2,3-b)furan-5,10-dione <=> NADP + 9,10-Anthracenedione, 2-(3-(acetyloxy)-1-(hydroxymethyl)propyl)-1,3,6,8-tetrahydroxy-, (-)- (rxn25617, EC 1.1.1.353)
- NADPH + O2 + H+ + versicolorone => H2O + NADP + 9,10-Anthracenedione, 2-(3-(acetyloxy)-1-(hydroxymethyl)propyl)-1,3,6,8-tetrahydroxy-, (-)- (rxn25619)
Consumed in:
- H2O + 9,10-Anthracenedione, 2-(3-(acetyloxy)-1-(hydroxymethyl)propyl)-1,3,6,8-tetrahydroxy-, (-)- => Acetate + 9,10-anthracenedione, 1,3,6,8-tetrahydroxy-2-(3-hydroxy-1-(hydroxymethyl)propyl)-, (-)- (rxn25620, EC 3.1.1.94)